RHEA:84719: 4-tyrosol + UDP-alpha-D-glucose = icariside D2 + UDP + H(+)

Left side:
- 4-tyrosol [2-(4-hydroxyphenyl)ethanol]: CHEBI:1879; formula C8H10O2, charge 0; SMILES OCCc1ccc(O)cc1
- UDP-alpha-D-glucose [UDP-α-D-glucose(2−)]: CHEBI:58885; formula C15H22N2O17P2, charge -2; SMILES O=c1ccn([C@@H]2O[C@H](COP(=O)([O-])OP(=O)([O-])O[C@H]3O[C@H](CO)[C@@H](O)[C@H](O)[C@H]3O)[C@@H](O)[C@H]2O)c(=O)[nH]1
Right side:
- icariside D2: CHEBI:182721; formula C14H20O7, charge 0; SMILES OCCc1ccc(O[C@@H]2O[C@H](CO)[C@@H](O)[C@H](O)[C@H]2O)cc1
- UDP [UDP(3−)]: CHEBI:58223; formula C9H11N2O12P2, charge -3; SMILES O=c1ccn([C@@H]2O[C@H](COP(=O)([O-])OP(=O)([O-])[O-])[C@@H](O)[C@H]2O)c(=O)[nH]1
- H(+) [hydron]: CHEBI:15378; formula H, charge 1; SMILES [H+]
Reaction SMILES (left to right): OCCC1=CC=C(O)C=C1.O=C1C=CN([C@@H]2O[C@H](COP(=O)([O-])OP(=O)([O-])O[C@H]3O[C@H](CO)[C@@H](O)[C@H](O)[C@H]3O)[C@@H](O)[C@H]2O)C(=O)N1>>OCCC1=CC=C(O[C@@H]2O[C@H](CO)[C@@H](O)[C@H](O)[C@H]2O)C=C1.O=C1C=CN([C@@H]2O[C@H](COP(=O)([O-])OP(=O)([O-])[O-])[C@@H](O)[C@H]2O)C(=O)N1.[H+]
Status: approved, chemically balanced.

Literature: PMID:30027099, PMID:40146300
